Pfkl: innate immunity interactions
Curated in InnateDB. Organism: Mus musculus.

- Foxa1 physically associates with Pfkl promoter (physical association; Pfkl DNA). chromatin immunoprecipitation assay, hepatoma cell line, PMID 14521963